Phosphatidylcholine Biosynthesis PC(11D3/9M5) (SMP0030249, PW031131)

Organism: Homo sapiens
Category: Metabolite Pathway / Metabolic

Description:
Phosphatidylcholines (PC) are a class of phospholipids that incorporate a phosphocholine headgroup into a diacylglycerol backbone. They are the most abundant phospholipid in eukaryotic cell membranes and has both structural and signalling roles. In eukaryotes, there exist two phosphatidylcholine biosynthesis pathways: the Kennedy pathway and the methylation pathway. The Kennedy pathway begins with the direct phosphorylation of free choline into phosphocholine followed by conversion into CDP-choline and subsequently phosphatidylcholine. It is the major synthesis route in animals. The methylation pathway involves the 3 successive methylations of phosphatidylethanolamine to form phosphatidylcholine. The first reaction of the Kennedy pathway involves the cytosol-localized enzyme choline/ethanolamine kinase catalyzing the conversion of choline into phosphocholine. Second, choline-phosphate cytidylyltransferase, localized to the endoplasmic reticulum membrane, catalyzes the conversion of phosphocholine to CDP-choline. Last, choline/ethanolaminephosphotransferase catalyzes phosphatidylcholine biosynthesis from CDP-choline. It requires either magnesium or manganese ions as cofactors. A parallel Kennedy pathway forms phosphatidylethanolamine from ethanolamine - the only difference being a different enzyme, ethanolamine-phosphate cytidylyltransferase, catalyzing the second step. Phosphatidylethanolamine is also synthesized from phosphatidylserine in the mitochondrial membrane by phosphatidylserine decarboxylase. Phosphatidylethanolamine funnels into the methylation pathway in which phosphatidylethanolamine N-methyltransferase (PEMT) then catalyzes three sequential N-methylation steps to convert phosphatidylethanolamine to phosphatidylcholine. PEMT uses S-adenosyl-L-methionine as a methyl donor.

Proteins:
Phosphatidylethanolamine N-methyltransferase (PEMT, Q9UBM1); Phosphatidylserine decarboxylase proenzyme (PISD, Q9UG56); Ethanolamine-phosphate cytidylyltransferase (PCYT2, Q99447); Choline/ethanolaminephosphotransferase 1 (CEPT1, Q9Y6K0); Choline kinase alpha (CHKA, P35790); Choline-phosphate cytidylyltransferase A (PCYT1A, P49585)

Metabolites:
Adenosine diphosphate; Adenosine triphosphate; CDP-Choline; CDP-Ethanolamine; Carbon dioxide; Choline; Cytidine monophosphate; Cytidine triphosphate; DG(11D3/9M5/0:0); Ethanolamine; Hydrogen Ion; O-Phosphoethanolamine; PC(11D3/9M5); PE(11D3/9M5); PE-NMe(11D3/9M5); PE-NMe2(11D3/9M5); PS(11D3/9M5); Phosphorylcholine; Pyrophosphate; S-Adenosylhomocysteine; S-Adenosylmethionine

Reactions:
1. PS(11D3/9M5) => Carbon dioxide + PE(11D3/9M5); catalyst: Phosphatidylserine decarboxylase proenzyme (PISD)
2. PE(11D3/9M5) + S-Adenosylmethionine => S-Adenosylhomocysteine + PE-NMe(11D3/9M5); catalyst: Phosphatidylethanolamine N-methyltransferase (PEMT)
3. PE-NMe(11D3/9M5) + S-Adenosylmethionine => S-Adenosylhomocysteine + PE-NMe2(11D3/9M5); catalyst: Phosphatidylethanolamine N-methyltransferase (PEMT); EC 2.1.1.71
4. PE-NMe2(11D3/9M5) + S-Adenosylmethionine => S-Adenosylhomocysteine + PC(11D3/9M5); catalyst: Phosphatidylethanolamine N-methyltransferase (PEMT); EC 2.1.1.71
5. Ethanolamine + Adenosine triphosphate => Adenosine diphosphate + Hydrogen Ion + O-Phosphoethanolamine; catalyst: Choline kinase alpha (CHKA); EC 2.7.1.82
6. Cytidine triphosphate + O-Phosphoethanolamine => CDP-Ethanolamine + Pyrophosphate; catalyst: Ethanolamine-phosphate cytidylyltransferase (PCYT2); EC 2.7.7.14
7. CDP-Ethanolamine + DG(11D3/9M5/0:0) => Cytidine monophosphate + PE(11D3/9M5); catalyst: Choline/ethanolaminephosphotransferase 1 (CEPT1)
8. Choline + Adenosine triphosphate => Adenosine diphosphate + Phosphorylcholine; catalyst: Choline kinase alpha (CHKA)
9. Cytidine triphosphate + Phosphorylcholine => CDP-Choline + Pyrophosphate; catalyst: Choline-phosphate cytidylyltransferase A (PCYT1A); EC 2.7.7.15
10. CDP-Choline + DG(11D3/9M5/0:0) => Cytidine monophosphate + Hydrogen Ion + PC(11D3/9M5); catalyst: Choline/ethanolaminephosphotransferase 1 (CEPT1)

References:
PMID 19915674, PMID 22791820, PMID 10893425, PMID 24387990, PMID 24387991, PMID 7918629, PMID 9083101, PMID 14702039